Inositolphosphoryl-Ceramides (cpd27309) in ModelSEED biochemistry

formula C25H48NO11PR, charge -1; SMILES *C(=O)N[C@@H](COP(=O)([O-])O[C@@H]1[C@H](O)[C@H](O)[C@@H](O)[C@H](O)[C@H]1O)[C@H](O)CCCCCCCCCCCCCCC

Synonyms: 1-[{[(2S,3R)-2-alkanamido-3-hydroxyoctadecyloxy](hydroxy)phosphinato}oxy]-D-myo-inositol; an N-acylsphinganine-(1D-myo-inositol); an inositol phosphodihydroceramide; inositol phosphodihydroceramide; inositol phosphonatodihydroceramide

MetaCyc Inositolphosphoryl-Ceramides; ChEBI 64941

Formed in:
- L-1-phosphatidyl-inositols + Plant-Ceramides-I <=> 1,2-Diacyl-sn-glycerol + Inositolphosphoryl-Ceramides (rxn24445)
- CPD3DJ-82 + L-1-phosphatidyl-inositols <=> 1,2-Diacyl-sn-glycerol + Inositolphosphoryl-Ceramides (rxn41363)
- L-1-phosphatidyl-inositols + an N-acylsphinganine <=> Inositolphosphoryl-Ceramides + a 1,2-diacyl-sn-glycerol (rxn50193)